# sFLT1-ITGA5-ITGB1 complex

Organism: Homo sapiens
Source: CORUM
Cell line: HMEC-1 cells; HUVECs
Purification: fluorescence microscopy
Reference: PMID 12865438

The soluble form of FLT1 (VEGFR1), secreted by endothelial cells, binds to the alpha5-beta1 integrin complex and becomes a matrix-associated protein. Binding of sFLT1 to integrin alpha5-beta1 induces migration of endothelial cells.

Subunits (3):
- FLT1 (fms related receptor tyrosine kinase 1): Vascular endothelial growth factor receptor 1
- ITGA5 (integrin subunit alpha 5): Integrin alpha-5
- ITGB1 (integrin subunit beta 1): Integrin beta-1

Functions: cell surface receptor protein tyrosine kinase signaling pathway; regulation of cell migration; regulation of angiogenesis; vascular endothelial growth factor receptor signaling pathway
